Betaine
Salmo salar, Comparative Toxicogenomics Database, MeSH D001622

Effects on cell and tissue processes:
- [Dichlorodiphenyl Dichloroethylene affects regulation of cellular amino acid metabolic process] which results in increased abundance of Betaine, in Hepatocytes, Cells, Cultured (PMID 29148584)
